alpha-L-Fuc-(1->2)-beta-D-Gal-(1->4)-beta-D-GlcNAc-(1->3)-beta-D-Gal-(1->4)-beta-D-Glc-(1->1')-Cer (Homo sapiens): relations recorded in Recon X
Pathway Commons derived these pairs by rule from the database's reactions. Any PMIDs belong to those reactions, and may not test the pair.

alpha-L-Fuc-(1->2)-beta-D-Gal-(1->4)-beta-D-GlcNAc-(1->3)-beta-D-Gal-(1->4)-beta-D-Glc-(1->1')-Cer is produced from GDP-L-fucose(2-) [PMID 2118655]; beta-D-galactosyl-(1->4)-N-acetyl-beta-D-glucosaminyl-(1->3)-beta-D-galactosyl-(1->4)-beta-D-glucosylceramide [PMID 2118655].
alpha-L-Fuc-(1->2)-beta-D-Gal-(1->4)-beta-D-GlcNAc-(1->3)-beta-D-Gal-(1->4)-beta-D-Glc-(1->1')-Cer is used to produce UDP(3-) [PMID 2121736, 11421346, 12198488]; alpha-L-Fuc-(1->2)-beta-D-Gal-(1->4)-[alpha-L-Fuc-(1->3)]-beta-D-GlcNAc-(1->3)-beta-D-Gal-(1->4)-beta-D-Glc-(1->1')-Cer [PMID 10386598].
alpha-L-Fuc-(1->2)-beta-D-Gal-(1->4)-beta-D-GlcNAc-(1->3)-beta-D-Gal-(1->4)-beta-D-Glc-(1->1')-Cer reacts with GDP-L-fucose(2-) [PMID 10386598]; UDP-D-galactose(2-) [PMID 2121736, 11421346, 12198488]; UDP-N-acetyl-D-galactosamine(2-) [PMID 2121736, 11421346, 12198488].